Edetic Acid
Mus musculus, Comparative Toxicogenomics Database, MeSH D004492

Edetic Acid results in decreased activity of protein:
- Pgp (PMID 24338473)

Edetic Acid results in increased activity of protein:
- Txnrd3 (PMID 16774913)

Interactions in context:
- Edetic Acid results in decreased metabolism of and results in decreased secretion of ACHE protein (PMID 23047022)
- Edetic Acid inhibits the reaction [Ziram results in decreased expression of and results in increased degradation of CASP1 protein] (PMID 25929180)
- CAT inhibits the reaction [[XDH protein co-treated with Edetic Acid analog] results in increased oxidation of Uroporphyrinogens] (PMID 1567206)
- Edetic Acid inhibits the reaction [Cadmium Chloride results in decreased activity of and results in increased phosphorylation of DLD protein] (PMID 29158198)
- Edetic Acid promotes the reaction [dexamethasone 21-methanesulfonate binds to KEAP1 protein] (PMID 15865434)
- Edetic Acid inhibits the reaction [2-tert-butylhydroquinone results in increased expression of MT1 mRNA] (PMID 14998373)
- Edetic Acid inhibits the reaction [zinc chloride promotes the reaction [2-tert-butylhydroquinone results in increased expression of MT1 mRNA]] (PMID 14998373)
- Edetic Acid inhibits the reaction [Zinc results in increased expression of PLAT mRNA] (PMID 21615740)
- Edetic Acid inhibits the reaction [Zinc results in increased expression of PLAT protein] (PMID 21615740)
- Edetic Acid inhibits the reaction [Zinc results in increased secretion of PLAT protein] (PMID 21615740)
- Edetic Acid inhibits the reaction [Zinc results in increased expression of PLG mRNA] (PMID 21615740)
- Edetic Acid inhibits the reaction [Zinc results in increased expression of PLG protein] (PMID 21615740)
- Edetic Acid inhibits the reaction [[Hydrogen Peroxide co-treated with Copper] results in increased cleavage of PRNP protein] (PMID 16595185)
- Edetic Acid inhibits the reaction [[Hydrogen Peroxide co-treated with Iron] results in increased cleavage of PRNP protein] (PMID 16595185)
- Adenosine Triphosphate inhibits the reaction [Edetic Acid inhibits the reaction [SRR protein results in increased abundance of D-Aspartic Acid]] (PMID 27387750)
- Edetic Acid inhibits the reaction [SRR protein results in increased abundance of D-Aspartic Acid] (PMID 27387750)
- Zinc inhibits the reaction [Edetic Acid results in increased activity of TXNRD3 protein] (PMID 16774913)
- [XDH protein co-treated with Edetic Acid analog] results in increased oxidation of Uroporphyrinogens (PMID 1567206)

Effects on cell and tissue processes:
- Edetic Acid inhibits the reaction [Cadmium Chloride results in decreased ATP biosynthetic process], in Spermatozoa, Mitochondria (PMID 29158198)
- Edetic Acid inhibits the reaction [[HAS3 protein affects the susceptibility to Carbon Tetrachloride] which results in increased extracellular matrix disassembly], in Liver (PMID 27042213)
- Edetic Acid inhibits the reaction [Anthracyclines results in increased membrane lipid catabolic process], in Microsomes (PMID 6411900)
- Edetic Acid inhibits the reaction [Cadmium Chloride results in decreased sperm motility], in Spermatozoa (PMID 29158198)
